MNXR96251: Bilirubin beta-diglucuronide transport via bicarbonate countertransport

Reaction: hydrogencarbonate (MNXM1094693) [side 1] + bilirubin IXalpha bis-beta-D-glucuronoside (MNXM1104084) [side 2] = hydrogencarbonate (MNXM1094693) [side 2] + bilirubin IXalpha bis-beta-D-glucuronoside (MNXM1104084) [side 1]
Mass and charge balanced. Transport between compartments.
Compounds:
- hydrogencarbonate (MNXM1094693; chebi:17544), CHO3, charge -1, SMILES [H]OC(=O)[O-]
- bilirubin IXalpha bis-beta-D-glucuronoside (MNXM1104084; chebi:58471), C45H50N4O18, charge -2, SMILES C=CC1=C(C)/C(=C\C2=C(C)C(CCC(=O)O[C@@H]3O[C@H](C(=O)[O-])[C@@H](O)[C@H](O)[C@H]3O)=C(CC3=C(CCC(=O)O[C@@H]4O[C@H](C(=O)[O-])[C@@H](O)[C@H](O)[C@H]4O)C(C)=C(/C=C4/NC(=O)C(C)=C4C=C)N3)N2)NC1=O

The same reaction in each source database:
- BiGG BILDGLCURt (Bilirubin beta-diglucuronide transport via bicarbonate countertransport): Bicarbonate [extracellular] + Bilirubin beta-diglucuronide [cytosol] = Bicarbonate [cytosol] + Bilirubin beta-diglucuronide [extracellular]
- VMH BILDGLCURt: Bicarbonate [cytosol] + bis(beta-glucosyluronate)bilirubin [extracellular] => Bicarbonate [extracellular] + bis(beta-glucosyluronate)bilirubin [cytosol]
